Pathway figure: A model of the histamine recycling pathway
Paper: The β-alanine transporter BalaT is required for visual neurotransmission in Drosophila. Yongchao Han, et al. eLife. 2017;6:e29146. PMC5555718, F6
Text mining of the figure suggests these Drosophila melanogaster genes: pr, Pc, Balat, Hdc, heca, car, CarT

Caption: Histamine is initially synthesized by histidine decarboxylase (Hdc) in photoreceptor cells (PR). Upon light stimulation, PRs release histamine into the synaptic cleft. Released histamine is quickly taken up by an unknown histamine transporter into epithelial glial cells that express Ebony. In these glia, histamine is conjugated to β-alanine, which inactivates histamine and generates carcinine. Carcinine is released into the synaptic cleft and subsequently internalized, via CarT, by the PRs. After carcinine is hydrolyzed to histamine and β-alanine by Tan hydrolase in the PR, histamine is re-packaged into synaptic vesicles, whereas β-alanine is delivered to and subsequently internalized, via the BalaT transporter, by retinal pigment cells (PCs). PCs can store β-alanine or deliver β-alanine to the laminar glia cells through a gap junction network involving Inx1 and Inx3, which are expressed in PCs. In glial cells, β-alanine is conjugated to histamine, and the cycle repeats. Moreover, β-alanine can be synthesized by Black, which is an aspartate decarboxylase that is expressed together with Ebony in optic lobe glia.DOI: http://dx.doi.org/10.7554/eLife.29146.024
